# BLLF1+RPS27A
Organism: Homo sapiens
Identifier: complex of P03200_P62979

Regulation collected from pathway and interaction resources:
ADRM1+PSMA1+PSMA2+PSMA3+PSMA4+PSMA5+PSMA6+PSMA7+PSMB1+PSMB2+PSMB3+PSMB4+PSMB5+PSMB6+PSMB7+PSMC1+PSMC2+PSMC3+PSMC4+PSMC5+PSMC6+PSMD1+PSMD11+PSMD12+PSMD13+PSMD14+PSMD2+PSMD3+PSMD4+PSMD6+PSMD7+PSMD8+SEM1 complex inhibits BLLF1+RPS27A [SIGNOR; PMID 15571818]